Pathway figure: Targeting lymphocyte activation through the lymphotoxin and LIGHT pathways
Paper: Targeting lymphocyte activation through the lymphotoxin and LIGHT pathways. Carl F. Ware. Immunol Rev. ;223:186-201. PMC2613484, F6
Possible Homo sapiens genes, matched automatically to the figure's text: NFKB2, RELB, REL, TNFRSF6B, RELA, NFKB1, BTLA, TNFSF14, TNFRSF14

Caption: The depicted interactions involving HVEM that initiate positive cosignaling through LIGHT-HVEM interaction or inhibitory signaling through HVEM binding BTLA. LIGHT bound to HVEM activates (+) TRAF-dependent activation of NF-κB, whereas HVEM-BTLA acts through an immunoreceptor tyrosine-based inhibitory motif of BTLA to recruit the phosphatase SHP-2, attenuating kinases activated by TCR signaling. The HSV virion envelope protein gD attaches to HVEM, acting as an entry step for infection. The binding of gD to HVEM competitively blocks BTLA binding and non-competitively prevents LIGHT binding, inhibiting both intercellular communication pathways. UL144 of human CMV binds to BTLA but not LIGHT, selectively mimicking the inhibitory pathway of HVEM-BTLA. DcR3 is a soluble TNFR family member that binds to LIGHT, acting as a circulating inhibitor of LIGHT-HVEM signaling. The CRD1 of each protein is shown as a gray oval ().
